MMM1 MDM12 lipid transfer PMID:29279306
Organism: Saccharomyces cerevisiae S288C
Type: Gene Ontology causal activity model
Gene products: MDM12, MMM1

Activities:
1. activity of MDM12 [PMID 29279306]
   is causally upstream of or within phospholipid transport [PMID 29279306]

2. activity of MMM1 [PMID 29279306]
   is causally upstream of or within phospholipid transport [PMID 29279306]